Pathway figure: Shifted Dynamics of Glucose Metabolism in the Hippocampus During Aging
Paper: Shifted Dynamics of Glucose Metabolism in the Hippocampus During Aging. Ivan Ge, et al. Front Aging Neurosci. 2021;13:700306. PMC8236846, F3

Caption: Concentration of metabolites related to the TCA cycle of the aged hippocampus. Box plots of metabolites involved in the TCA cycle show the concentration change between young adult and aged hippocampus under HC and EE condition. TCA cycle key metabolites, including acetyl-CoA, citrate, aconitate, alpha-ketoglutarate, succinate, fumarate, and malate were plot according to the metabolic pathway. *p < 0.05, **p < 0.01; unpaired t-test.
